Organization of the PhAc-CoAC
Phenylacetyl-Coenzyme A Is the True Inducer of the Phenylacetic  Acid Catabolism Pathway in Pseudomonas putida U. Belén García, et al. Appl Environ Microbiol. 2000 Oct;66(10):4575-4578. PMC92347, F1

Organization of the PhAc-CoAC. EB, ethylbenzene; Sty, styrene; TA, tropic acid; PhEtNH2, phenylethylamine; StyAc, trans-styrylacetic acid; PhAs, n-phenylalkanoic acids; TCA, tricarboxylic acid cycle intermediates. The box indicates the PhAc-CoACC.

Possible Homo sapiens genes, matched automatically to the figure's text: CALCOCO1, TH, LBR, CHURC1, CLK1, ST6GALNAC3, SLC25A3
